Zinc
Pleurodeles waltl, Comparative Toxicogenomics Database, MeSH D015032

Zinc results in decreased activity of protein:
- GAPDH (PMID 12798935)
